Reaction: H2O + Azlocillin <-> Substituted beta-amino acid (SABIO-RK)

Aeromonas hydrophila: beta-lactamase (EC 3.5.2.6).
  H2O + Azlocillin => Substituted beta-amino acid; rate law Michaelis-Menten; recombinant; pH 6.5, 30 °C; Km(Azlocillin) 9e-05 ± 5e-06 M, kcat/Km(Azlocillin) 2000 M^-1 s^-1, kcat 0.18 s^-1
Bacillus cereus: beta-lactamase (EC 3.5.2.6).
  H2O + Azlocillin => Substituted beta-amino acid; rate law Michaelis-Menten; recombinant; pH 6.5, 30 °C; kcat 205 s^-1, kcat/Km(Azlocillin) 1.2e+06 M^-1 s^-1, Km(Azlocillin) 0.00017 ± 1e-05 M
Bacteroides fragilis: beta-lactamase (EC 3.5.2.6), ccrA (P25910). Source: Biochemical characterization of the metallo-beta-lactamase CcrA from Bacteroides fragilis TAL3636 (PMID 1510410).
  Azlocillin + H2O => Substituted beta-amino acid; rate law Michaelis-Menten; recombinant; pH 7.2, 25 °C; kcat 120 s^-1, Km(Azlocillin) 8.3e-05 M
Mycobacterium tuberculosis: beta-lactamase (EC 3.5.2.6).
  Azlocillin + H2O => Substituted beta-amino acid; rate law Michaelis-Menten; recombinant; pH 6, 37 °C; Km(Azlocillin) 0.000185 M, kcat 55 s^-1, Vmax 0.001783 mol s^-1 g^-1, concentration(Azlocillin) 7e-05 to 0.001 M
Mycobacterium tuberculosis: beta-lactamase (EC 3.5.2.6), blaC (A5U493). Source: Recombinant expression and characterization of the major beta-lactamase of Mycobacterium tuberculosis (PMID 9624479).
  H2O + Azlocillin => Substituted beta-amino acid; rate law Michaelis-Menten; pH 6, 37 °C; concentration(Azlocillin) 7e-05 to 0.001 M, Km(Azlocillin) 0.00034 M, Vmax 1.883e-05 mol s^-1 g^-1
  H2O + Azlocillin => Substituted beta-amino acid; rate law Michaelis-Menten; pH 6, 37 °C; concentration(Azlocillin) 7e-05 to 0.001 M, Vmax 2.867e-05 mol s^-1 g^-1, Km(Azlocillin) 0.000326 M
Stenotrophomonas maltophilia: beta-lactamase (EC 3.5.2.6).
  Azlocillin + H2O => Substituted beta-amino acid; rate law Michaelis-Menten; recombinant; pH 7, 25 °C; kcat/Km(Azlocillin) 6.3e+05 M^-1 s^-1, concentration(Azlocillin) 5.9e-06 to 0.00059 M, kcat 37 ± 2 s^-1, Km(Azlocillin) 5.9e-05 ± 6e-06 M
Stenotrophomonas maltophilia: beta-lactamase (EC 3.5.2.6), P52700. Source: Kinetic analysis of extension of substrate specificity with Xanthomonas maltophilia, Aeromonas hydrophila, and Bacillus cereus metallo-beta-lactamases (PMID 7695305).
  H2O + Azlocillin => Substituted beta-amino acid; inhibited by Nitrocefin; rate law Michaelis-Menten; pH 6.5, 30 °C; kcat/Km(Azlocillin) 1.3e+07 M^-1 s^-1, Km(Azlocillin) 6e-06 ± 1e-07 M, concentration(Nitrocefin) 0.0002 M, kcat 75 s^-1